Reaction: 2 O2 + 5,8,13,13a-Tetrahydrocolumbamine <-> 2 H2O2 + Columbamine (SABIO-RK)